Type: protein
Organism: Homo sapiens

Curated causal relations that act on it:
- TAF12 (Transcription initiation factor TFIID subunit 12) up-regulates the activity of [this protein] by binding.
  Evidence (PMID 15735663; Chlorocebus aethiops, COS cell): We show that overexpression of hsTAF12 potentiates [this protein]-induced transcriptional activation through direct interaction with [this protein], suggesting that TAF12 is a functional partner of [this protein].
- TAF4 (Transcription initiation factor TFIID subunit 4) down-regulates the activity of [this protein] by binding.
  Evidence (PMID 15735663; Chlorocebus aethiops, COS cell): These results not only demonstrate an interaction between [this protein] and TAF4 but also indicate, as in the case of TAF12 (see Figure 3e), that no additional cellular component is required for this binding. They also suggest that TAF4 may interfere with the formation of [this protein]–TAF12 subcomplexes, thereby inhibiting [this protein]-induced transactivation.

Regulated entity: ATF7
Identifier: P17544
Protein name: Cyclic AMP-dependent transcription factor ATF-7